MNXR182041: quinone reductase

Reaction: NADH + 2-demethylmenaquinone-9 + H(+) = 2-demethylmenaquinol-9 + NAD(+)
Mass and charge balanced.
Compounds:
- NADH (MNXM10; chebi:57945), C21H27N7O14P2, charge -2, SMILES NC(=O)C1=CN([C@@H]2O[C@H](COP(=O)([O-])OP(=O)([O-])OC[C@H]3O[C@@H](N4C=NC5=C4N=CN=C5N)[C@H](O)[C@@H]3O)[C@@H](O)[C@H]2O)C=CC1
- 2-demethylmenaquinone-9 (MNXM17204; metacycM:CPD-9733), C55H78O2, charge 0, SMILES CC(C)=CCC/C(C)=C/CC/C(C)=C/CC/C(C)=C/CC/C(C)=C/CC/C(C)=C/CC/C(C)=C/CC/C(C)=C/CC/C(C)=C/CC1=CC(=O)C2=C(C=CC=C2)C1=O
- H(+) (MNXM1; mnx:PROTON), H, charge 1, SMILES [H+]
- 2-demethylmenaquinol-9 (MNXM8529; chebi:84542), C55H80O2, charge 0, SMILES CC(C)=CCC/C(C)=C/CC/C(C)=C/CC/C(C)=C/CC/C(C)=C/CC/C(C)=C/CC/C(C)=C/CC/C(C)=C/CC/C(C)=C/CC1=CC(O)=C2C=CC=CC2=C1O
- NAD(+) (MNXM8; chebi:57540), C21H26N7O14P2, charge -1, SMILES NC(=O)C1=CC=C[N+]([C@@H]2O[C@H](COP(=O)([O-])OP(=O)([O-])OC[C@H]3O[C@@H](N4C=NC5=C4N=CN=C5N)[C@H](O)[C@@H]3O)[C@@H](O)[C@H]2O)=C1
EC numbers: 1.6.5.2 (NAD(P)H dehydrogenase (quinone))

The same reaction in each source database:
- ModelSEED rxn36801 (quinone reductase; DT-diaphorase; NAD(P)H dehydrogenase; NAD(P)H dehydrogenase (quinone); NAD(P)H menadione reductase; NAD(P)H-quinone dehydrogenase; NAD(P)H-quinone oxidoreductase; NAD(P)H2 dehydrogenase (quinone); NAD(P)H: (quinone-acceptor)oxidoreductase; NAD(P)H: menadione oxidoreductase; NAD(P)H:(quinone-acceptor) oxidoreductase; NAD(P)H:quinone oxidoreductase; NADH-menadione reductase; NQO1; NQOR-RXN.c.metaexp.CPD-12118_CPD-9733_NAD_NADH; QR1; dehydrogenase, reduced nicotinamide adenine dinucleotide (phosphate, quinone); diaphorase; flavoprotein NAD(P)H-quinone reductase; menadione oxidoreductase; menadione reductase; naphthoquinone reductase; p-benzoquinone reductase; phylloquinone reductase; reduced NAD(P)H dehydrogenase; reduced nicotinamide-adenine dinucleotide (phosphate) dehydrogenase; viologen accepting pyridine nucleotide oxidoreductase; vitamin K reductase; vitamin-K reductase): NADH + H+ + DMK-9 = NAD + DMKH2-9
- ModelSEED rxn36877 (quinone reductase; DT-diaphorase; NAD(P)H dehydrogenase; NAD(P)H dehydrogenase (quinone); NAD(P)H menadione reductase; NAD(P)H-quinone dehydrogenase; NAD(P)H-quinone oxidoreductase; NAD(P)H2 dehydrogenase (quinone); NAD(P)H: (quinone-acceptor)oxidoreductase; NAD(P)H: menadione oxidoreductase; NAD(P)H:(quinone-acceptor) oxidoreductase; NAD(P)H:quinone oxidoreductase; NADH-menadione reductase; NQO1; NQOR-RXN.d.metaexp.CPD-12118_CPD-9733_NAD_NADH; QR1; dehydrogenase, reduced nicotinamide adenine dinucleotide (phosphate, quinone); diaphorase; flavoprotein NAD(P)H-quinone reductase; menadione oxidoreductase; menadione reductase; naphthoquinone reductase; p-benzoquinone reductase; phylloquinone reductase; reduced NAD(P)H dehydrogenase; reduced nicotinamide-adenine dinucleotide (phosphate) dehydrogenase; viologen accepting pyridine nucleotide oxidoreductase; vitamin K reductase; vitamin-K reductase): NADH + H+ + DMK-9 = NAD + DMKH2-9
